ent-cassa-12,15-diene (cpd28857) in ModelSEED biochemistry

formula C20H34, charge 0, mass 274.489

Synonyms: ent-cassadiene

Formed in:
- 2 H+ + Copalyl diphosphate <=> PPi + ent-cassa-12,15-diene (rxn28874)
Consumed in:
- ent-cassa-12,15-diene <=> ent-cassa-12,15-diene-3alpha-ol (rxn28863)